3-HYDROXYACYL-GROUP-OF-BACTERIAL-TOXIN (cpd22016) in ModelSEED biochemistry

formula C6H10O2R2, charge 0, mass 711.0; SMILES *CCC[C@@H](O)CC(*)=O

Synonyms: a 3-hydroxyacyl group of bacterial toxin

MetaCyc 3-HYDROXYACYL-GROUP-OF-BACTERIAL-TOXIN

Formed in:
- 3-ACYLOXYACYL-GROUP-OF-BACTERIAL-TOXIN <=> 3-HYDROXYACYL-GROUP-OF-BACTERIAL-TOXIN + Fatty-Acids (rxn17783, EC 3.1.1.77)
- H2O + 3-ACYLOXYACYL-GROUP-OF-BACTERIAL-TOXIN <=> H+ + 3-HYDROXYACYL-GROUP-OF-BACTERIAL-TOXIN + Fatty-Acids (rxn40930, EC 3.1.1.77)